Menaquinol biosythesis (PW001897)

Organism: Escherichia coli K-12 MG1655
Source: ECMDB

Reactions of these enzymes among the pathway's metabolites:
1. Chorismate => Isochorismate (PMID 22102590); enzyme: Isochorismate synthase entC (entC)
2. isochorismate + Oxoglutaric acid + Hydrogen Ion => Carbon dioxide + 2-succinyl-5-enolpyruvyl-6-hydroxy-3-cyclohexene-1-carboxylate; enzyme: 2-succinyl-5-enolpyruvyl-6-hydroxy-3-cyclohexene-1-carboxylate synthase (menD)
3. 2-succinyl-5-enolpyruvyl-6-hydroxy-3-cyclohexene-1-carboxylate => (1R,6R)-6-hydroxy-2-succinylcyclohexa-2,4-diene-1-carboxylate + Pyruvic acid; enzyme: 2-succinyl-6-hydroxy-2,4-cyclohexadiene-1-carboxylate synthase (menH)
4. (1R,6R)-6-hydroxy-2-succinylcyclohexa-2,4-diene-1-carboxylate + (1R,6R)-6-Hydroxy-2-succinylcyclohexa-2,4-diene-1-carboxylate => 2-succinylbenzoate + Water + 2-Succinylbenzoate; enzyme: o-succinylbenzoate synthase (menC)
5. 2-succinylbenzoate + Coenzyme A + Adenosine triphosphate + 2-Succinylbenzoate => 2-Succinylbenzoyl-CoA + Pyrophosphate + Adenosine monophosphate; enzyme: 2-succinylbenzoate--CoA ligase (menE)
6. 2-Succinylbenzoyl-CoA + Hydrogen ion => Water + 1,4-dihydroxy-2-naphthoyl-CoA + 1,4-Dihydroxy-2-naphthoyl-CoA; enzyme: Naphthoate synthase (menB)

Proteins:
1,4-dihydroxy-2-naphthoate octaprenyltransferase (menA, b3930, P32166); 2-succinyl-5-enolpyruvyl-6-hydroxy-3-cyclohexene-1-carboxylate synthase (menD, b2264, P17109); 2-succinyl-6-hydroxy-2,4-cyclohexadiene-1-carboxylate synthase (menH, b2263, P37355); 2-succinylbenzoate--CoA ligase (menE, b2260, P37353); Hydrogenase-1 large chain (hyaB, b0973, P0ACD8); Hydrogenase-1 small chain (hyaA, b0972, P69739); Isochorismate synthase entC (entC, b0593, P0AEJ2); Naphthoate synthase (menB, b2262, P0ABU0); Probable Ni/Fe-hydrogenase 1 B-type cytochrome subunit (hyaC, b0974, P0AAM1); Ubiquinone/menaquinone biosynthesis methyltransferase ubiE (ubiE, b3833, P0A887); o-succinylbenzoate synthase (menC, b2261, P29208)

Metabolites:
(1R,6R)-6-Hydroxy-2-succinylcyclohexa-2,4-diene-1-carboxylate; 1,4-Dihydroxy-2-naphthoic acid; 1,4-Dihydroxy-2-naphthoyl-CoA; 2-Demethylmenaquinol 8; 2-Demethylmenaquinone 8; 2-Succinyl-5-enolpyruvyl-6-hydroxy-3-cyclohexene-1-carboxylate; 2-Succinylbenzoate; 2-Succinylbenzoyl-CoA; Adenosine monophosphate; Adenosine triphosphate; Carbon dioxide; Chorismate; Coenzyme A; Farnesylfarnesylgeranyl-PP; Hydrogen (gas); Hydrogen ion; Isochorismate; Menaquinol 8; Octaprenyl diphosphate; Oxoglutaric acid; Pyrophosphate; Pyruvic acid; S-Adenosylhomocysteine; Water